# ADP-ribosyltransferase family
Organism: Homo sapiens
Source: HGNC, mainclass

Members (4):
ART1, ART3, ART4, ART5